CCL25: pathway-derived functional interactions
Reactome functional interaction network. Organism: Homo sapiens.

CCL25 is functionally linked, without direction, to [same complex, shared input] ACKR4, CCR9, GNAI1, GNAI2, GNAI3, GNAT3, GNB1, GNG2.
CCL25 is inhibited by (-) [inhibition] GPSM1, GPSM3.